A biochemical reaction

[Equation]
N-Acetyl-beta-alanine + H2O <=> Acetate + beta-Alanine

[Compounds]
* H2O (C00001, H2O)
* Acetate (C00033, C2H4O2)
* beta-Alanine (C00099, C3H7NO2)
* N-Acetyl-beta-alanine (C01073, C5H9NO3)

[Substrate-product pairs]
* beta-Alanine / N-Acetyl-beta-alanine (RC00096)
* Acetate / N-Acetyl-beta-alanine (RC00300)

[Pathways]
* beta-Alanine metabolism (map00410)

The reaction described above: N-acetyl-beta-alanine amidohydrolase
KEGG reaction R00909

[Enzymes]
* N-acetyl-beta-alanine deacetylase (EC 3.5.1.21)

[Cross-references]
* RHEA: 23215
